Regulated operon: yngK
Organism: Bacillus subtilis 168
Source: DBTBS 4.1

Genes
Genes Synonyms Direction Genome position Function COG ID
yngK yotA - 1958027..1959559 COG1649S

Operon evidence: Genome analysis
Reference:

Promoters

Binding factor Regulation Location Absolute position Binding seq.(cis-element) Experimental evidence
SigK Promoter -38:+5 1959593..1959635 TTAATCACCCTTTTATAGCCCGGGAATACCGTAATAGCGAATA Eichenberger P, et al. (2004): Race-PCR

Terminator

Terminator sequence Absolute position Position from stop codon Free energy [kcal/mol] Downstream of
AAAATAAGAAATGAGAAGGACGGCTTTCTAAGTCGTCTTTTTTTAAAAAGTG
                  >>>>>>>>   <<<<<<<<
1957997..1958015
12..30
-10.6
yngK
